schizandrin
Rattus norvegicus, Comparative Toxicogenomics Database, MeSH C011105

Interactions in context:
- schizandrin inhibits the reaction [Glutamic Acid results in increased expression of CASP3 protein] (PMID 18490855)
- schizandrin inhibits the reaction [Glutamic Acid results in increased expression of CASP9 protein] (PMID 18490855)

Effects on cell and tissue processes:
- schizandrin inhibits the reaction [[Glutamic Acid affects glutathione metabolic process] which results in decreased abundance of Glutathione], in Cerebral Cortex, Cells, Cultured (PMID 18490855)
- schizandrin inhibits the reaction [[Glutamic Acid results in increased membrane lipid catabolic process] which results in increased abundance of Malondialdehyde], in Cerebral Cortex, Cells, Cultured (PMID 18490855)
- schizandrin inhibits the reaction [Glutamic Acid results in increased negative regulation of mitochondrial membrane potential], in Cerebral Cortex, Cells, Cultured (PMID 18490855)
- schizandrin inhibits the reaction [Glutamic Acid results in increased positive regulation of apoptotic process], in Cerebral Cortex, Cells, Cultured (PMID 18490855)
- schizandrin inhibits the reaction [Glutamic Acid results in increased positive regulation of calcium ion import], in Cerebral Cortex, Cells, Cultured (PMID 18490855)
- schizandrin inhibits the reaction [Glutamic Acid results in increased positive regulation of nitric oxide biosynthetic process], in Cerebral Cortex, Cells, Cultured (PMID 18490855)
- schizandrin inhibits the reaction [Glutamic Acid results in increased positive regulation of release of cytochrome c from mitochondria], in Cerebral Cortex, Cells, Cultured (PMID 18490855)
- schizandrin inhibits the reaction [[Glutamic Acid affects reactive oxygen species metabolic process] which results in increased abundance of Reactive Oxygen Species], in Cerebral Cortex, Cells, Cultured (PMID 18490855)
